Relations of Homo sapiens LINC00537 in Comparative Toxicogenomics Database, through Pathway Commons
Pathway Commons computed the links between genes from records about chemicals. Many just mean that two genes share a chemical or a treatment in the cited papers.

LINC00537 has its expression controlled by NOG [PMID 27188386].
LINC00537 is affected by dorsomorphin [PMID 27188386]; entinostat [PMID 27188386]; lead diacetate [PMID 22839698]; valproic acid [PMID 23179753, 24383497, 25192806, 26272509, 27188386]; zinc protoporphyrin [PMID 22839698].